SOX2 pathway in cancer cells (a) vs
Epithelial-Mesenchymal Transition in Skin Cancers: A Review. Anastasia Hodorogea, et al. Anal Cell Pathol (Amst). 2019;2019:3851576. PMC6942705, F3

SOX2 pathway in cancer cells (a) vs. BCC cells (b).

Automatic matches of the figure's words to Homo sapiens gene names (unchecked): SOX2, SEMA6A, AKT1, AKT2, AKT3, PIK3CA, PIK3CB, PIK3CD, PIK3CG, PIK3R3, PIK3R4, PIK3R5, PIK3R6, PIK3R1, PIK3R2, SRPK1
